Target: IRF1
Organism: Homo sapiens
Identifier: P10914
Protein name: Interferon regulatory factor 1

Regulation collected from pathway and interaction resources:
1. STAT1 (Signal transducer and activator of transcription 1-alpha/beta) activates IRF1 [BioGRID, HINT, HPRD, InnateDB, SPIKE, Wang; PMID 16512786, 10764778, 15194680, 16195385, 16785527, 17016442, 19136629, 19482358, 21516110, 24012417, 17918184]
2. IRF8 (Interferon regulatory factor 8) inhibits IRF1 [BioGRID, HINT, HPRD, InnateDB, Lit-BM-17, Wang; PMID 7768900, 9742224, 10570299, 11483597]
3. EP300 (Histone acetyltransferase p300) activates IRF1 [BioGRID, HINT, HPRD, InnateDB, Wang; PMID 10438822, 12939262, 15509808]
4. IFNB1 (Interferon beta) activates IRF1 [HINT, Wang; PMID 11090630, 15494505]
5. KAT2B (Histone acetyltransferase KAT2B) activates IRF1 [HINT, HPRD, Wang; PMID 10022868, 11304541]
6. MDM2 (E3 ubiquitin-protein ligase Mdm2) inhibits IRF1 [BioGRID, KEGG, SIGNOR; PMID 24721577, 27795392]
7. CREBBP (Histone lysine acetyltransferase CREBBP) activates IRF1 [InnateDB, Wang; PMID 9659924]
8. IKBKE (Inhibitor of nuclear factor kappa-B kinase subunit epsilon) inhibits IRF1 [InnateDB, PhosphoSite, SIGNOR, iPTMnet; PMID 24396068]
9. KPNA2 (Importin subunit alpha-1) activates IRF1 [InnateDB, SPIKE; PMID 17255955]
10. NPM1 (Nucleophosmin) inhibits IRF1 [InnateDB, Wang; PMID 21245151]
11. SP2 (Transcription factor Sp2) activates IRF1 [SIGNOR; PMID 19482358]
12. Signalling regulators without a cited paper, each activates IRF1: CD40, EGFR, IL2, IL6, MAPK8, NR3C1, PPARG, PRL, STAT3, STAT4, TICAM2, TNF [Wang]; TNFRSF1B [KEGG-MEDICUS]
13. Signalling regulators without a cited paper, each acts on IRF1: CSNK2A1 [PhosphoPoint]; GSK3B [PhosphoSite]
14. STAT1 (Signal transducer and activator of transcription 1-alpha/beta) activates (majority of sources) or inhibits IRF1 [ARACNe-GTEx, DoRothEA-A, ENCODE-proximal, ExTRI, FANTOM4, HOCOMOCO, HTRI, HTRIdb, IntAct, KEGG, NTNU.Curated, ORegAnno, PAZAR, ReMap, RegNetwork, TFactS, TRED, TRRUST, DoRothEA confidence A; PMID 10068671, 10528163, 10666420, 10764778, 11694349, 11752148, 12077266, 16140971, 17270146, 17558387, 18401423, 18497060, 18694960, 19122651, 20825659, 21200019, 22002246, 24478085, 7678055, 8168491, 8621447, 8647845, 9218597, 9259325, 9307237, 9806359]
15. NFKB1 complex induces transcription of IRF1 [ExTRI, GEREDB, Pavlidis2021, TFactS, TRRUST; PMID 10628751, 11555675, 12077266, 12595462, 17274000, 18694960, 8867671, 9336467]
16. NFKB1+NFKB2 complex induces transcription of IRF1 [ExTRI, GEREDB, Pavlidis2021, TFactS, TRRUST; PMID 10628751, 11555675, 12077266, 12595462, 17274000, 18694960, 8867671, 9336467]
17. NFKB1+REL complex induces transcription of IRF1 [ExTRI, GEREDB, Pavlidis2021, TFactS, TRRUST; PMID 10628751, 11555675, 12077266, 12595462, 17274000, 18694960, 8867671, 9336467]
18. NFKB1+RELA complex induces transcription of IRF1 [ExTRI, GEREDB, Pavlidis2021, TFactS, TRRUST; PMID 10628751, 11555675, 12077266, 12595462, 17274000, 18694960, 8867671, 9336467]
19. NFKB1+RELB complex induces transcription of IRF1 [ExTRI, GEREDB, Pavlidis2021, TFactS, TRRUST; PMID 10628751, 11555675, 12077266, 12595462, 17274000, 18694960, 8867671, 9336467]
20. NFKB2 complex induces transcription of IRF1 [ExTRI, GEREDB, Pavlidis2021, TFactS, TRRUST; PMID 10628751, 11555675, 12077266, 12595462, 17274000, 18694960, 8867671, 9336467]
21. NFKB2+REL complex induces transcription of IRF1 [ExTRI, GEREDB, Pavlidis2021, TFactS, TRRUST; PMID 10628751, 11555675, 12077266, 12595462, 17274000, 18694960, 8867671, 9336467]
22. NFKB2+RELA complex induces transcription of IRF1 [ExTRI, GEREDB, Pavlidis2021, TFactS, TRRUST; PMID 10628751, 11555675, 12077266, 12595462, 17274000, 18694960, 8867671, 9336467]
23. NFKB2+RELB complex induces transcription of IRF1 [ExTRI, GEREDB, Pavlidis2021, TFactS, TRRUST; PMID 10628751, 11555675, 12077266, 12595462, 17274000, 18694960, 8867671, 9336467]
24. REL complex induces transcription of IRF1 [ExTRI, GEREDB, Pavlidis2021, TFactS, TRRUST; PMID 10628751, 11555675, 12077266, 12595462, 17274000, 18694960, 8867671, 9336467]
25. RELA complex induces transcription of IRF1 [ExTRI, GEREDB, Pavlidis2021, TFactS, TRRUST; PMID 10628751, 11555675, 12077266, 12595462, 17274000, 18694960, 8867671, 9336467]
26. RELA+RELB complex induces transcription of IRF1 [ExTRI, GEREDB, Pavlidis2021, TFactS, TRRUST; PMID 10628751, 11555675, 12077266, 12595462, 17274000, 18694960, 8867671, 9336467]
27. RELB complex induces transcription of IRF1 [ExTRI, GEREDB, Pavlidis2021, TFactS, TRRUST; PMID 10628751, 11555675, 12077266, 12595462, 17274000, 18694960, 8867671, 9336467]
28. REL+RELA complex induces transcription of IRF1 [ExTRI, GEREDB, Pavlidis2021, TFactS, TRRUST; PMID 10628751, 11555675, 12077266, 12595462, 17274000, 18694960, 8867671, 9336467]
29. REL+RELB complex induces transcription of IRF1 [ExTRI, GEREDB, Pavlidis2021, TFactS, TRRUST; PMID 10628751, 11555675, 12077266, 12595462, 17274000, 18694960, 8867671, 9336467]
30. STAT3 (Signal transducer and activator of transcription 3) induces transcription of IRF1 [DoRothEA-A, ENCODE-proximal, ExTRI, FANTOM4, HOCOMOCO, IntAct, KEGG, NTNU.Curated, PAZAR, RegNetwork, TFactS, TRED, TRRUST, DoRothEA confidence A; PMID 10068671, 21723864, 8168491, 8647845, 9325164]
31. NFKB1 (Nuclear factor NF-kappa-B p105 subunit) induces transcription of IRF1 [ARACNe-GTEx, ENCODE-proximal, FANTOM4, GEREDB, Pavlidis2021, RegNetwork, TFactS, TRED, TRRUST, DoRothEA confidence A; PMID 12077266, 12595462, 17274000, 18694960]
32. RELA (Transcription factor p65) induces transcription of IRF1 [ExTRI, FANTOM4, ReMap, TRRUST, DoRothEA confidence A; PMID 12077266, 18694960, 21200019]
33. STAT2 (Signal transducer and activator of transcription 2) induces transcription of IRF1 [DoRothEA-A, ENCODE-proximal, ExTRI, HTRI, HTRIdb, ReMap, TFactS, TRRUST, DoRothEA confidence A; PMID 8621447, 8647845, 9218597]
34. STAT4 (Signal transducer and activator of transcription 4) induces transcription of IRF1 [ARACNe-GTEx, ExTRI, FANTOM4, JASPAR, RegNetwork, TRED, TRRUST, DoRothEA confidence A; PMID 10037767, 10068671, 10358173]
35. CIITA (MHC class II transactivator) induces transcription of IRF1 [TRRUST; PMID 12052885, 15950283]
36. STAT5A (Signal transducer and activator of transcription 5A) represses transcription of IRF1 [ExTRI, FANTOM4, GEREDB, KEGG, DoRothEA confidence A; PMID 9341115, 9806359]
37. STAT6 (Signal transducer and activator of transcription 6) induces transcription of IRF1 [ExTRI, FANTOM4, IntAct, DoRothEA confidence A; PMID 10528163, 10882409]
38. CREBBP (Histone lysine acetyltransferase CREBBP) induces transcription of IRF1 [TRRUST; PMID 18497060]
39. DOT1L (Histone-lysine N-methyltransferase, H3 lysine-79 specific) induces transcription of IRF1 [GOA; PMID 22002246]
40. PPARG (Peroxisome proliferator-activated receptor gamma) induces transcription of IRF1 [ExTRI, GEREDB, NTNU.Curated; PMID 14656743]
41. hsa-miR-23a-3p targets the mRNA of IRF1 [miRTarBase; PMID 23785404, 27279136]
42. hsa-miR-106b targets the mRNA of IRF1 [miRTarBase; PMID 32801770]
43. hsa-miR-130b-3p targets the mRNA of IRF1 [miRTarBase; PMID 25617495]
44. hsa-miR-29b targets the mRNA of IRF1 [ncRDeathDB; PMID 25592039]
45. hsa-miR-29b-1-5p targets the mRNA of IRF1 [ncRDeathDB; PMID 25592039]
46. hsa-miR-29b-2* targets the mRNA of IRF1 [ncRDeathDB; PMID 25592039]
47. hsa-miR-383-5p targets the mRNA of IRF1 [miRTarBase; PMID 21368870]
48. Phosphorylation at Thr180 by GSK3B [PhosphoSite]
49. Phosphorylation at Ser184 by GSK3B [PhosphoSite]
50. Phosphorylation at Ser215 by IKBKE [PhosphoSite, SIGNOR; PMID 24396068]
51. Phosphorylation at Ser219 by IKBKE [PhosphoSite, SIGNOR; PMID 24396068]
52. Phosphorylation at Ser221 by IKBKE [PhosphoSite, SIGNOR; PMID 24396068]
53. Binding partners, no direction known: IRF9 [HINT, Lit-BM-17; PMID 12799427, 20211142]; RELA [HPRD, InnateDB; PMID 8746784, 18216101, 24396068]; SPI1 [HINT, InnateDB; PMID 11483597, 9593745]; TRIM28 [HINT, InnateDB; PMID 21245151, 23134341]

Intercellular roles and location: intracellular, intracellular intercellular related
NetPath pathways: Tumor necrosis factor (TNF) alpha